MNXR130884: xanthine oxidase

Reaction: 7,9-Dihydropurin-8-one ribonucleoside (MNXM166655) + H2O2 (MNXM732620) = nebularine (MNXM733458) + O2 (MNXM735438) + H2O (WATER)
Not balanced or not checked.
EC numbers: 1.17.3.2 (xanthine oxidase)

The same reaction in each source database:
- SABIO-RK 11887: H2O + O2 + Purine nucleoside = H2O2 + 7,9-Dihydropurin-8-one ribonucleoside
